Pathway: pyrrolizidine alkaloid biosynthesis
Organism: Senecio vulgaris (Common groundsel)

Class: Alkaloid biosynthesis

Member: Homospermidine synthase, gene HSS1, UniProt Q9M4B0, EC 2.5.1.45
  putrescine + spermidine = sym-homospermidine + propane-1,3-diamine [RHEA:11236]
  Cofactors: NAD(+)
